nelfe (ZFIN:ZDB-GENE-040718-69)
GO-CAM causal activity model. Organism: Danio rerio.

Annotated activities:
- nelfe acts causally upstream of or within positive regulation of hematopoietic progenitor cell differentiation [PMID 27520065]
- nelfe acts causally upstream of or within positive regulation of hematopoietic stem cell differentiation [PMID 27520065]